Reaction: NH3 + Chorismate <-> H2O + 4-Amino-4-deoxychorismate (SABIO-RK)
Pathways: Folate biosynthesis
KEGG Reaction: R05552
MetaNetX Reaction: MNXR102311

Arabidopsis thaliana: aminodeoxychorismate synthase (EC 2.6.1.85), ADCS (Q8LPN3). Source: Folate synthesis in plants: purification, kinetic properties, and inhibition of aminodeoxychorismate synthase (PMID 16466344).
  NH3 + Chorismate => 4-Amino-4-deoxychorismate + H2O; rate law Michaelis-Menten; recombinant; pH 8, 37 °C; Vmax 1.083e-06 ± 1.167e-07 mol s^-1 g^-1, kcat/Km(NH3) 0.18 M^-1 s^-1, concentration(Chorismate) 5e-05 M, concentration(unknown compound) 1.5e-07 to 2e-07 M, kcat 0.11 s^-1, Km(NH3) 0.6 ± 0.1 M
Escherichia coli: aminodeoxychorismate synthase (EC 2.6.1.85), pabA (P00903), pabB (P05041). Source: Kinetic characterization of 4-amino 4-deoxychorismate synthase from Escherichia coli (PMID 7592344).
  Chorismate + NH3 => H2O + 4-Amino-4-deoxychorismate; rate law Michaelis-Menten; recombinant; pH 8.5, 37 °C; concentration(unknown compound) 0.002222 katal l^-1, concentration(unknown compound) 8.334e-05 to 8.884e-05 katal l^-1, concentration(NH3) 0.0625 to 0.25 M, concentration(Chorismate) 0.0002 M, Km(NH3) 0.359 ± 0.086 M
  Chorismate + NH3 => H2O + 4-Amino-4-deoxychorismate; rate law Michaelis-Menten; recombinant; pH 8.5, 37 °C; concentration(NH3) 0.25 M, concentration(unknown compound) 0.002222 katal l^-1, concentration(unknown compound) 8.334e-05 to 8.884e-05 katal l^-1, Km(Chorismate) 1.86e-05 ± 7.5e-06 M, concentration(Chorismate) 2.86e-05 to 0.0002 M
Escherichia coli: aminodeoxychorismate synthase (EC 2.6.1.85), pabA (P00903), pabB (P05041), pabA (P00903). Source: Direct detection and kinetic analysis of covalent intermediate formation in the 4-amino-4-deoxychorismate synthase catalyzed reaction (PMID 16605270).
  NH3 + Chorismate => H2O + 4-Amino-4-deoxychorismate
  Chorismate + NH3 => 4-Amino-4-deoxychorismate + H2O
  values for mutant E258A, pH 8.5, 25.0 °C: Km(Acetate) 0.412 M, kcat(Acetate) 0.00045 s^-1
Escherichia coli: aminodeoxychorismate synthase (EC 2.6.1.85), pabA (P00903), pabB (P05041), pabB (P05041). Source: Direct detection and kinetic analysis of covalent intermediate formation in the 4-amino-4-deoxychorismate synthase catalyzed reaction (PMID 16605270).
  Chorismate + NH3 => 4-Amino-4-deoxychorismate + H2O; recombinant; pH 8.5, 25 °C; concentration(NH3) 0.2 M, kcat 0.032 ± 0.002 s^-1, concentration(Chorismate) 0.001 M
  NH3 + Chorismate => H2O + 4-Amino-4-deoxychorismate; activated by Acetate
  Chorismate + NH3 => 4-Amino-4-deoxychorismate + H2O; recombinant; pH 8.5, 25 °C; concentration(Chorismate) 0.001 M, concentration(NH3) 0.2 M, kcat 8.3e-06 s^-1
Escherichia coli: aminodeoxychorismate synthase (EC 2.6.1.85), pabA (P00903), pabB (P05041), pabB (P05041). Source: 2-Amino-2-deoxyisochorismate is a key intermediate in Bacillus subtilis p-aminobenzoic acid biosynthesis (PMID 19275258).
  Chorismate + NH3 => H2O + 4-Amino-4-deoxychorismate; rate law Michaelis-Menten; recombinant; pH 8.5, 37 °C; Vmax 3.228e-08 ± 7.717e-10 M s^-1, kcat 0.08 s^-1, concentration(NH3) 0.1 M, concentration(unknown compound) 4e-07 M, concentration(Chorismate) 3.9e-08 to 0.0025 M, Km(Chorismate) 4.2e-05 ± 5.56e-06 M
Escherichia coli: aminodeoxychorismate synthase (EC 2.6.1.85), pabB (P05041). Source: Conservation of mechanism in three chorismate-utilizing enzymes (PMID 14982443).
  Chorismate + NH3 => H2O + 4-Amino-4-deoxychorismate; inhibited by (3R,4R)-3-[(1-carboxylatoethenyl)oxy]-2-hydroxy-4-aminocyclohexa-1-ene-1-carboxylate; rate law Competitive inhibition; recombinant; pH 8.5, 25 °C; concentration((3R,4R)-3-[(1-carboxylatoethenyl)oxy]-2-hydroxy-4-aminocyclohexa-1-ene-1-carboxylate) 0 to 7.3e-05 M, Ki((3R,4R)-3-[(1-carboxylatoethenyl)oxy]-2-hydroxy-4-aminocyclohexa-1-ene-1-carboxylate) 5.6e-06 ± 8e-07 M, concentration(NH3) 0.05 M
  Chorismate + NH3 => H2O + 4-Amino-4-deoxychorismate; inhibited by (3R,4R)-3-[(1-carboxylatoethenyl)oxy]-2-hydroxy-4-aminocyclohexa-1-ene-1-carboxylate
  Chorismate + NH3 => H2O + 4-Amino-4-deoxychorismate; inhibited by (3R,4R)-3-[(1-carboxylatoethenyl)oxy]-6-hydroxy-4-aminocyclohexa-1-ene-1-carboxylate; rate law Competitive inhibition; recombinant; pH 8.5, 25 °C; concentration((3R,4R)-3-[(1-carboxylatoethenyl)oxy]-6-hydroxy-4-aminocyclohexa-1-ene-1-carboxylate) 0 to 0.0001 M, Ki((3R,4R)-3-[(1-carboxylatoethenyl)oxy]-6-hydroxy-4-aminocyclohexa-1-ene-1-carboxylate) 0.0005 M, concentration(NH3) 0.05 M
  Chorismate + NH3 => 4-Amino-4-deoxychorismate + H2O; inhibited by (3R,4R)-3-[(1-carboxylatoethenyl)oxy]-4,6-dihydroxycyclohexa-1-ene-1-carboxylate; rate law Competitive inhibition; recombinant; pH 8.5, 25 °C; concentration(NH3) 0.05 M, Ki((3R,4R)-3-[(1-carboxylatoethenyl)oxy]-4,6-dihydroxycyclohexa-1-ene-1-carboxylate) 0.001 M, concentration((3R,4R)-3-[(1-carboxylatoethenyl)oxy]-4,6-dihydroxycyclohexa-1-ene-1-carboxylate) 0 to 7.8e-05 M
  NH3 + Chorismate => 4-Amino-4-deoxychorismate + H2O; recombinant; pH 8.5, 25 °C; concentration(Chorismate) 0.001 M, kcat 0.032 ± 0.003 s^-1, Km(NH3) 0.145 ± 0.036 M
  NH3 + Chorismate => 4-Amino-4-deoxychorismate + H2O
  NH3 + Chorismate => H2O + 4-Amino-4-deoxychorismate; recombinant; pH 8.5, 25 °C; kcat 0.032 ± 0.002 s^-1, Km(Chorismate) 5.8e-05 ± 8e-06 M, concentration(NH3) 0.2 M
  Chorismate + NH3 => 4-Amino-4-deoxychorismate + H2O
Escherichia coli: aminodeoxychorismate synthase (EC 2.6.1.85), pabB (P05041). Source: Kinetic characterization of 4-amino 4-deoxychorismate synthase from Escherichia coli (PMID 7592344).
  NH3 + Chorismate => H2O + 4-Amino-4-deoxychorismate; rate law Michaelis-Menten; recombinant; pH 8.5, 37 °C; concentration(NH3) 0.0625 to 0.25 M, concentration(Chorismate) 0.0002 M, Km(NH3) 0.138 ± 0.036 M, concentration(unknown compound) 8.334e-05 to 8.884e-05 katal l^-1
  Chorismate + NH3 => 4-Amino-4-deoxychorismate + H2O; rate law Michaelis-Menten; recombinant; pH 8.5, 37 °C; concentration(NH3) 0.25 M, concentration(unknown compound) 8.334e-05 to 8.884e-05 katal l^-1, Km(Chorismate) 8.38e-05 ± 7.5e-06 M, concentration(Chorismate) 2.86e-05 to 0.0002 M